Operon: ypeP to ypeQ operon
Species: Bacillus subtilis 168
Database: SubtiWiki

Genes in order:
1. ypeP (BSU_21970): unknown
2. ypeQ (BSU_21960): unknown
